CD40L Signalling Pathway (SMP0089759, PW090779)

Organism: Homo sapiens
Category: Protein Pathway / Apoptosis Signaling; Gene Regulatory; Immunological; Cellular Response

Regulation
CD40 ligand (CD40LG) activates (+) [Tumor necrosis factor receptor superfamily member 5:TNF receptor-associated factor 3:TNF receptor-associated factor 6]
[Mitogen-activated protein kinase kinase kinase 14:Mitogen-activated protein kinase kinase kinase 1] activates (+) [Dual specificity phosphatase 1:Inhibitor of nuclear factor kappa-B kinase subunit alpha:Elongator complex protein 1:Inhibitor of nuclear factor kappa-B kinase subunit beta:Inhibitor of nuclear factor kappa-B kinase]
[Tumor necrosis factor receptor superfamily member 5:TNF receptor-associated factor 3:TNF receptor-associated factor 6] activates (+) [Mitogen-activated protein kinase kinase kinase 14:Mitogen-activated protein kinase kinase kinase 1]
[Nuclear factor NF-kappa-B p105 subunit:NF-kappa-B inhibitor alpha] activates (+) Nuclear factor NF-kappa-B p105 subunit
[Dual specificity phosphatase 1:Inhibitor of nuclear factor kappa-B kinase subunit alpha:Elongator complex protein 1:Inhibitor of nuclear factor kappa-B kinase subunit beta:Inhibitor of nuclear factor kappa-B kinase] activates (+) [Nuclear factor NF-kappa-B p105 subunit:NF-kappa-B inhibitor alpha]
Tumor necrosis factor alpha-induced protein 3 (TNFAIP3) inhibits (-) [Nuclear factor NF-kappa-B p105 subunit:NF-kappa-B inhibitor alpha]
[Nuclear factor NF-kappa-B p105 subunit:NF-kappa-B inhibitor alpha] activates (+) NF-kappa-B inhibitor alpha

Proteins
Elongator complex protein 1 (ELP1, O95163); NF-kappa-B inhibitor alpha (NFKBIA, P25963); Mitogen-activated protein kinase kinase kinase 1 (MAP3K1, Q13233); Inhibitor of nuclear factor kappa-B kinase subunit beta (IKBKB, O14920); Inhibitor of nuclear factor kappa-B kinase subunit alpha (CHUK, O15111); Tumor necrosis factor receptor superfamily member 5 (CD40, P25942); Tumor necrosis factor alpha-induced protein 3 (TNFAIP3, P21580); Mitogen-activated protein kinase 14 (MAPK14, Q16539); NF-kappa-B essential modulator (IKBKG, Q9Y6K9); Nuclear factor NF-kappa-B p105 subunit (NFKB1, P19838); Dual specificity protein phosphatase 1 (DUSP1, P28562); TNF receptor-associated factor 3 (TRAF3, Q13114); CD40 ligand (CD40LG, P29965); TNF receptor-associated factor 6 (TRAF6, Q9Y4K3)

Description
CD40 is a part of the tumor necrosis factor (TNF) receptor superfamily. When bound to it’s main ligand CD40L, also known as CD154, CD40-CD40L interaction initializes the activation and proliferation of B lymphocytes or results in carcinoma cells apoptosis. CD40 can be expressed on many different cell surfaces such as endothelial cells, fibroblasts, hematopoietic progenitors, platelets, and basal epithelial cells. When combined with the variety of environments CD40 presenting cells can be in, the differing effects resulting from CD40 signalling is vast. However, one characteristic all CD40 mediated signalling has in common is that instead of using kinase to mediate signal transduction, signalling is performed through downstream adapter molecules. Some pathways activated by CD40-CD40L signalling include the activation of nuclear factor-κB, p38 mitogen activated protein kinase, c-Jun-NH2-kinase, signal transducers and activators of transcription, and phosphoinositide 3-kinase pathways. All of which ultimately help regulate alterations in gene expression.

References
PMID 17317815, PMID 27068135, PMID 23892087, PMID 28276457, PMID 7999797, PMID 7679206, PMID 8094231, PMID 11172023, PMID 11676606, PMID 7530216, PMID 7527023, PMID 7859281, PMID 8837778, PMID 9915784, PMID 10635328, PMID 7997261, PMID 7696354, PMID 7479834, PMID 21129722